MNXR203667: reaction in the MetaNetX namespace

Reaction: UDP (MNXM1102128) + an N(4)-{alpha-Neu5Ac-(2->6)-beta-D-Gal-(1->4)-beta-D-GlcNAc-(1->2)-alpha-D-Man-(1->3)-[beta-D-GlcNAc-(1->3)-beta-D-Gal-(1->4)-beta-D-GlcNAc-(1->2)-alpha-D-Man-(1->6)]-beta-D-Man-(1->4)-beta-D-GlcNAc-(1->4)-beta-D-GlcNAc}-L-asparaginyl-[protein] (MNXM1563517) = UDP-N-acetyl-alpha-D-glucosamine (MNXM1104529) + an N(4)-{alpha-Neu5Ac-(2->6)-beta-D-Gal-(1->4)-beta-D-GlcNAc-(1->2)-alpha-D-Man-(1->3)-[beta-D-Gal-(1->4)-beta-D-GlcNAc-(1->2)-alpha-D-Man-(1->6)]-beta-D-Man-(1->4)-beta-D-GlcNAc-(1->4)-beta-D-GlcNAc}-L-asparaginyl-[protein] (MNXM1563516)
Not balanced or not checked.
Compounds:
- UDP (MNXM1102128; chebi:58223), C9H11N2O12P2, charge -3, SMILES O=C1C=CN([C@@H]2O[C@H](COP(=O)([O-])OP(=O)([O-])[O-])[C@@H](O)[C@H]2O)C(=O)N1
- an N(4)-{alpha-Neu5Ac-(2->6)-beta-D-Gal-(1->4)-beta-D-GlcNAc-(1->2)-alpha-D-Man-(1->3)-[beta-D-GlcNAc-(1->3)-beta-D-Gal-(1->4)-beta-D-GlcNAc-(1->2)-alpha-D-Man-(1->6)]-beta-D-Man-(1->4)-beta-D-GlcNAc-(1->4)-beta-D-GlcNAc}-L-asparaginyl-[protein] (MNXM1563517; rheaG:20025)
- UDP-N-acetyl-alpha-D-glucosamine (MNXM1104529; chebi:57705), C17H25N3O17P2, charge -2, SMILES CC(=O)N[C@H]1[C@@H](OP(=O)([O-])OP(=O)([O-])OC[C@H]2O[C@@H](N3C=CC(=O)NC3=O)[C@H](O)[C@@H]2O)O[C@H](CO)[C@@H](O)[C@@H]1O
- an N(4)-{alpha-Neu5Ac-(2->6)-beta-D-Gal-(1->4)-beta-D-GlcNAc-(1->2)-alpha-D-Man-(1->3)-[beta-D-Gal-(1->4)-beta-D-GlcNAc-(1->2)-alpha-D-Man-(1->6)]-beta-D-Man-(1->4)-beta-D-GlcNAc-(1->4)-beta-D-GlcNAc}-L-asparaginyl-[protein] (MNXM1563516; rheaG:20024)

The same reaction in each source database:
- Rhea 82955: an N(4)-{alpha-Neu5Ac-(2->6)-beta-D-Gal-(1->4)-beta-D-GlcNAc-(1->2)-alpha-D-Man-(1->3)-[beta-D-Gal-(1->4)-beta-D-GlcNAc-(1->2)-alpha-D-Man-(1->6)]-beta-D-Man-(1->4)-beta-D-GlcNAc-(1->4)-beta-D-GlcNAc}-L-asparaginyl-[protein] + UDP-N-acetyl-alpha-D-glucosamine = an N(4)-{alpha-Neu5Ac-(2->6)-beta-D-Gal-(1->4)-beta-D-GlcNAc-(1->2)-alpha-D-Man-(1->3)-[beta-D-GlcNAc-(1->3)-beta-D-Gal-(1->4)-beta-D-GlcNAc-(1->2)-alpha-D-Man-(1->6)]-beta-D-Man-(1->4)-beta-D-GlcNAc-(1->4)-beta-D-GlcNAc}-L-asparaginyl-[protein] + UDP + H(+)
